Equation: an S-substituted glutathione(in) + ATP + H2O = an S-substituted glutathione(out) + ADP + phosphate + H(+)
Left side:
- an S-substituted glutathione [S-substituted glutathione(1−)] (inside): CHEBI:90779; formula C10H15N3O6SR, charge -1; SMILES *SC[C@H](NC(=O)CC[C@H]([NH3+])C(=O)[O-])C(=O)NCC(=O)[O-]
- ATP [ATP(4−)]: CHEBI:30616; formula C10H12N5O13P3, charge -4; SMILES Nc1ncnc2c1ncn2[C@@H]1O[C@H](COP(=O)([O-])OP(=O)([O-])OP(=O)([O-])[O-])[C@@H](O)[C@H]1O
- H2O [water]: CHEBI:15377; formula H2O, charge 0; SMILES O
Right side:
- an S-substituted glutathione [S-substituted glutathione(1−)] (outside): CHEBI:90779; formula C10H15N3O6SR, charge -1; SMILES *SC[C@H](NC(=O)CC[C@H]([NH3+])C(=O)[O-])C(=O)NCC(=O)[O-]
- ADP [ADP(3−)]: CHEBI:456216; formula C10H12N5O10P2, charge -3; SMILES Nc1ncnc2c1ncn2[C@@H]1O[C@H](COP(=O)([O-])OP(=O)([O-])[O-])[C@@H](O)[C@H]1O
- phosphate [hydrogenphosphate]: CHEBI:43474; formula HO4P, charge -2; SMILES O=P([O-])([O-])O
- H(+) [hydron]: CHEBI:15378; formula H, charge 1; SMILES [H+]
Reaction SMILES (left to right): *SC[C@H](NC(=O)CC[C@H]([NH3+])C(=O)[O-])C(=O)NCC(=O)[O-].NC1=NC=NC2=C1N=CN2[C@@H]1O[C@H](COP(=O)([O-])OP(=O)([O-])OP(=O)([O-])[O-])[C@@H](O)[C@H]1O.[H]O[H]>>*SC[C@H](NC(=O)CC[C@H]([NH3+])C(=O)[O-])C(=O)NCC(=O)[O-].NC1=NC=NC2=C1N=CN2[C@@H]1O[C@H](COP(=O)([O-])OP(=O)([O-])[O-])[C@@H](O)[C@H]1O.O=P([O-])([O-])O.[H+]
Status: approved, transport across a membrane, chemically balanced.
General form of 3 reaction(s):
- leukotriene C4(in) + ATP + H2O = leukotriene C4(out) + ADP + phosphate + H(+) (RHEA:38963)
- S-[(2E,6E,10E)-geranylgeranyl]-L-glutathione(in) + ATP + H2O = S-[(2E,6E,10E)-geranylgeranyl]-L-glutathione(out) + ADP + phosphate + H(+) (RHEA:81611)
- glutathione disulfide(in) + ATP + H2O = glutathione disulfide(out) + ADP + phosphate + H(+) (RHEA:81663)

Enzymes curated in Swiss-Prot (30 proteins, 10 organisms):
- Homo sapiens (Human): ABCC3 (O15438; physiological direction left-to-right; experimental; PMID:11581266, PMID:15083066, PMID:9827529); ABCC4 (O15439; physiological direction left-to-right; experimental; PMID:17959747); ABCC6 (O95255; physiological direction left-to-right; experimental; PMID:11880368, PMID:12414644); ABCC1 (P33527; physiological direction left-to-right; experimental; PMID:16230346, PMID:7961706, PMID:8640791, PMID:9281595, PMID:9426231); RALBP1 (Q15311; physiological direction left-to-right; experimental; PMID:10924126, PMID:11437348, PMID:9548755); ABCC10 (Q5T3U5; physiological direction left-to-right; experimental; PMID:23087055); ABCC2 (Q92887; physiological direction left-to-right; experimental; PMID:10220572, PMID:11500505); ABCC11 (Q96J66; physiological direction left-to-right; experimental; PMID:15537867)
- Mus musculus (Mouse): Abcc3 (B2RX12; physiological direction left-to-right; by similarity); Abcc4 (E9Q236; physiological direction left-to-right; by similarity); Abcc1 (O35379; physiological direction left-to-right; experimental; PMID:9359705); Ralbp1 (Q62172; physiological direction left-to-right; by similarity); Abcc10 (Q8R4P9; physiological direction left-to-right; by similarity); Abcc2 (Q8VI47; physiological direction left-to-right; by similarity); Abcc6 (Q9R1S7; physiological direction left-to-right; by similarity)
- Oryctolagus cuniculus (Rabbit): ABCC2 (Q28689; physiological direction left-to-right; experimental; PMID:9614209)
- Rattus norvegicus (Rat): Abcc4 (F1M3J4; physiological direction left-to-right; by similarity); Abcc6 (O88269; physiological direction left-to-right; by similarity); Abcc3 (O88563; physiological direction left-to-right; by similarity); Ralbp1 (Q62796; physiological direction left-to-right; by similarity); Abcc2 (Q63120; physiological direction left-to-right; experimental; PMID:10220572, PMID:11306690, PMID:8662992); Abcc1 (Q8CG09; by similarity)
- Saccharomyces cerevisiae (strain ATCC 204508 / S288c) (Baker's yeast): YCF1 (P39109; experimental; PMID:8626454); YOR1 (P53049; physiological direction left-to-right; experimental; PMID:16814918)
- Bos taurus (Bovine): ABCC4 (A0AAA9T569; by similarity); ABCC1 (Q8HXQ5; by similarity)
- Canis lupus familiaris (Dog) (Canis familiaris): ABCC1 (Q6UR05; by similarity)
- Gallus gallus (Chicken): ABCC1 (Q5F364; by similarity)
- Macaca fascicularis (Crab-eating macaque) (Cynomolgus monkey): ABCC1 (Q864R9; by similarity)
- Xenopus laevis (African clawed frog): ralbp1-a (Q9PT60; physiological direction left-to-right; by similarity)

Literature: PMID:25281745, PMID:9223346, PMID:7916458, PMID:26227410, PMID:8626454, PMID:8831715

Enzyme classification: EC 7.6.2.3, ABC-type glutathione-S-conjugate transporter
Gene Ontology function: GO:0015431 ABC-type glutathione S-conjugate transporter activity
Cross-references: MetaCyc TRANS-RXN-358
Rhea entry RHEA:19121.
